Reaction: NAD+ + H2O + L-Glyceraldehyde <-> NADH + H+ + L-Glycerate (SABIO-RK)
MetaNetX Reaction: MNXR130119

Bos taurus: aldehyde dehydrogenase (NAD+) (EC 1.2.1.3), ALDH2 (P20000). Source: Purification and characterization of aldehyde dehydrogenase from bovine liver (PMID 627210).
  NAD+ + H2O + L-Glyceraldehyde => NADH + H+ + L-Glycerate; tissue liver; rate law Michaelis-Menten; pH 8.5, 25 °C; Vmax 1.9e-05 katal g^-1, concentration(L-Glyceraldehyde) 0.00056 M, concentration(NAD+) 0 to 0.00065 M, Km(NAD+) 4.7e-05 M
  H2O + L-Glyceraldehyde + NAD+ => H+ + L-Glycerate + NADH; tissue liver; rate law Michaelis-Menten; pH 8.5, 25 °C; Km(L-Glyceraldehyde) 0.00017 M, concentration(NAD+) 0.00065 M, concentration(L-Glyceraldehyde) 0 to 0.00056 M, Vmax 1.9e-05 katal g^-1
Escherichia coli: lactaldehyde dehydrogenase (EC 1.2.1.22), aldA (P25553). Source: Involvement of lactaldehyde dehydrogenase in several metabolic pathways of Escherichia coli K12 (PMID 3308886).
  L-Glyceraldehyde + H2O + NAD+ => H+ + NADH + L-Glycerate; rate law Michaelis-Menten; pH 9.5, 25 °C; Vmax 0.0002 mol s^-1 g^-1, concentration(NAD+) 0.0025 M, concentration(L-Glyceraldehyde) 2.5e-05 to 0.0005 M, Vmax/Km(L-Glyceraldehyde) 1.333 l g^-1 s^-1, Km(L-Glyceraldehyde) 0.00015 M